EHD1 (EH-domain containing 1)
Signalling relations curated in SPIKE. Organism: Homo sapiens.

Upstream: MYC inhibits (-) EHD1 by transcription regulation. MYC putative target genes [Zeller 2006, PMID 17093053]
Interacts with: STON2 [PMID 18200045]